Diol (cpd03265) in ModelSEED biochemistry

formula C21H36O2, charge 0, mass 320.0; SMILES C[C@H](O)[C@H]1CC[C@H]2[C@@H]3CC[C@@H]4C[C@H](O)CC[C@]4(C)[C@H]3CC[C@]12C; InChIKey YWYQTGBBEZQBGO-BERLURQNSA-N

Synonyms: (3alpha,5beta,20S)-pregnane-3,20-diol; 3alpha,20alpha-dihydroxy-5beta-pregnane; 5beta-Pregnane-3alpha,20alpha-diol; Pregnandiol; Pregnanediol; pregnandiol; pregnanediol

KEGG C05484; MetaCyc PREGNANEDIOL

Consumed in:
- NAD + Diol <=> NADH + H+ + 3alpha-Hydroxy-5beta-pregnane-20-one (rxn03316, EC 1.1.1.53)
- Diol + NAD-P-OR-NOP <=> H+ + 3alpha-Hydroxy-5beta-pregnane-20-one + NADH-P-OR-NOP (rxn60677)